One subsystem of Smallbone2013 - Yeast metabolic model with modular rate law (BioModels BIOMD0000000472), a genome-scale metabolic model of Saccharomyces cerevisiae S288C: 1 reaction.
The model assigns no subsystems; reactions are grouped by the KEGG pathway of their KEGG reaction, so a group may be only a fragment of its pathway.

- NADPH + oxygen + squalene <=> (S)-2,3-epoxysqualene + NADP(+) in the cell. squalene epoxidase (NADP), no gene assigned.

Subsystem: Sesquiterpenoid and triterpenoid biosynthesis